L-homocysteine biosynthesis in Thermoplasma volcanium (strain ATCC 51530 / DSM 4299 / JCM 9571 / NBRC 15438 / GSS1)

Class: Amino-acid biosynthesis

Sub-pathway: L-homocysteine from S-adenosyl-L-homocysteine
Step 1 of 1: Adenosylhomocysteinase, gene ahcY (TV1016), UniProt Q979Z4, EC 3.13.2.1
  S-adenosyl-L-homocysteine + H2O = L-homocysteine + adenosine [RHEA:21708]
  Cofactors: NAD(+)
  Location: Cytoplasm
  Evidence for the pathway: by sequence model
